# Peptidoglycan-D-glucosamine
KEGG compound C19842
Also called: Deacetylated peptidoglycan

[Properties]
- Formula: (C17H28N3O10R)n

[Reactions]
- Peptidoglycan(N-acetyl-D-glucosamine) + n H2O <=> Peptidoglycan-D-glucosamine + n Acetate (R09721, EC 3.5.1.104)

[Comment]
- Generic compound in reaction hierarchy
- R = tetrapeptide, pentapeptide or cross-linked peptide

[Cross-references]
- PubChem: 135626309
